mmu-miR-139-5p
Mus musculus, miRTarBase

Content: experimentally tested microRNA to target interactions; genes are those of the organism named

Repressed targets with strong evidence (4):
- Rho (rhodopsin): Luciferase reporter assay; PMID 25425000
- Irs1 (insulin receptor substrate 1): Luciferase reporter assay, qRT-PCR, Western blot; PMID 25536154
- Foxo1 (forkhead box O1): Luciferase reporter assay, qRT-PCR, Western blot (site GCAGGUUUUGUGCUCCUGUAGAU); PMID 19883627
- Notch1 (notch 1): Luciferase reporter assay, qRT-PCR, Western blot; PMID 25536154

Weak evidence from HITS-CLIP, PMID 21258322 (118):
- 2810021J22Rik (RIKEN cDNA 2810021J22 gene)
- 6030458C11Rik (RIKEN cDNA 6030458C11 gene)
- Ajuba (ajuba LIM protein)
- Akap5 (A kinase anchor protein 5)
- Akap8 (A kinase anchor protein 8)
- Akr1d1 (aldo-keto reductase family 1, member D1)
- Bach2 (BTB and CNC homology, basic leucine zipper transcription factor 2)
- Bbs1 (Bardet-Biedl syndrome 1)
- Bub1 (BUB1, mitotic checkpoint serine/threonine kinase)
- Bysl (bystin-like)
- Cdk7 (cyclin dependent kinase 7)
- Cep68 (centrosomal protein 68)
- Cep97 (centrosomal protein 97)
- Chrna1 (cholinergic receptor nicotinic alpha 1 subunit)
- Clns1a (chloride channel, nucleotide-sensitive, 1A)
- Commd8 (COMM domain containing 8)
- Cracr2b (calcium release activated channel regulator 2B)
- Cts8 (cathepsin 8)
- Cwc25 (CWC25 spliceosome-associated protein)
- Cyb5d2 (cytochrome b5 domain containing 2)
- D17H6S53E (DNA segment, Chr 17, human D6S53E)
- Dars2 (aspartyl-tRNA synthetase 2 (mitochondrial))
- Ddhd2 (DDHD domain containing 2)
- Decr2 (2-4-dienoyl-Coenzyme A reductase 2, peroxisomal)
- Dennd6a (DENN domain containing 6A)
- Dhx37 (DEAH-box helicase 37)
- Dll3 (delta like canonical Notch ligand 3)
- Dnase2a (deoxyribonuclease II alpha)
- Dusp3 (dual specificity phosphatase 3 (vaccinia virus phosphatase VH1-related))
- Dynll1 (dynein light chain LC8-type 1)
- Exosc4 (exosome component 4)
- Fitm2 (fat storage-inducing transmembrane protein 2)
- Fzd7 (frizzled class receptor 7)
- Gas2l3 (growth arrest-specific 2 like 3)
- Gcnt3 (glucosaminyl (N-acetyl) transferase 3, mucin type)
- Gdpgp1 (GDP-D-glucose phosphorylase 1)
- Gfpt1 (glutamine fructose-6-phosphate transaminase 1)
- Gje1 (gap junction protein, epsilon 1)
- Gng2 (guanine nucleotide binding protein (G protein), gamma 2)
- Gngt1 (guanine nucleotide binding protein (G protein), gamma transducing activity polypeptide 1)
- Gpr68 (G protein-coupled receptor 68)
- Gtpbp3 (GTP binding protein 3)
- Hacd3 (3-hydroxyacyl-CoA dehydratase 3)
- Hnrnpab (heterogeneous nuclear ribonucleoprotein A/B)
- Iba57 (IBA57 iron-sulfur cluster assembly factor)
- Ift56 (intraflagellar transport 56)
- Inpp5e (inositol polyphosphate-5-phosphatase E)
- Isg20l2 (interferon stimulated exonuclease gene 20-like 2)
- Knop1 (lysine rich nucleolar protein 1)
- Ldlrad2 (low density lipoprotein receptor class A domain containing 2)
- Lix1 (limb and CNS expressed 1)
- Lrrc58 (leucine rich repeat containing 58)
- Luc7l2 (LUC7-like 2 (S. cerevisiae))
- Man2a2 (mannosidase 2, alpha 2)
- Map3k20 (mitogen-activated protein kinase kinase kinase 20)
- Mbd4 (methyl-CpG binding domain protein 4)
- Mga (MAX gene associated)
- Mkrn2os (makorin, ring finger protein 2, opposite strand)
- Mmp25 (matrix metallopeptidase 25)
- Mrpl15 (mitochondrial ribosomal protein L15)
- Mrpl40 (mitochondrial ribosomal protein L40)
- Mzt1 (mitotic spindle organizing protein 1)
- Nanog (Nanog homeobox)
- Nip7 (NIP7, nucleolar pre-rRNA processing protein)
- Nmrk2 (nicotinamide riboside kinase 2)
- Nop9 (NOP9 nucleolar protein)
- Nup214 (nucleoporin 214)
- Ocln (occludin)
- Onecut3 (one cut domain, family member 3)
- Orai3 (ORAI calcium release-activated calcium modulator 3)
- Osbpl8 (oxysterol binding protein-like 8)
- Ostf1 (osteoclast stimulating factor 1)
- Parp11 (poly (ADP-ribose) polymerase family, member 11)
- Pcdhb13 (protocadherin beta 13)
- Pfkl (phosphofructokinase, liver, B-type)
- Pigv (phosphatidylinositol glycan anchor biosynthesis, class V)
- Pmaip1 (phorbol-12-myristate-13-acetate-induced protein 1)
- Pphln1 (periphilin 1)
- Prdx1 (peroxiredoxin 1)
- Prpf4 (pre-mRNA processing factor 4)
- Ptp4a3 (protein tyrosine phosphatase 4a3)
- Pycr1 (pyrroline-5-carboxylate reductase 1)
- Rasal2 (RAS protein activator like 2)
- Rbak (RB-associated KRAB zinc finger)
- Rnd1 (Rho family GTPase 1)
- Rprd1a (regulation of nuclear pre-mRNA domain containing 1A)
- Rrp36 (ribosomal RNA processing 36)
- Sc5d (sterol-C5-desaturase)
- Sco1 (SCO1 cytochrome c oxidase assembly protein)
- Sec22c (SEC22 homolog C, vesicle trafficking protein)
- Sgo2a (shugoshin 2A)
- Slc15a1 (solute carrier family 15 (oligopeptide transporter), member 1)
- Slc25a51 (solute carrier family 25, member 51)
- Smco1 (single-pass membrane protein with coiled-coil domains 1)
- Spib (Spi-B transcription factor (Spi-1/PU.1 related))
- Stx17 (syntaxin 17)
- Sumf2 (sulfatase modifying factor 2)
- Tars2 (threonyl-tRNA synthetase 2, mitochondrial (putative))
- Tex9 (testis expressed gene 9)
- Tfcp2 (transcription factor CP2)
- Thap2 (THAP domain containing, apoptosis associated protein 2)
- Tln2 (talin 2)
- Tmem278 (transmembrane protein 278)
- Tmx4 (thioredoxin-related transmembrane protein 4)
- Trim36 (tripartite motif-containing 36)
- Trmt10a (tRNA methyltransferase 10A)
- Tspyl1 (testis-specific protein, Y-encoded-like 1)
- Ttc5 (tetratricopeptide repeat domain 5)
- Tulp3 (TUB like protein 3)
- Ubac1 (ubiquitin associated domain containing 1)
- Vsig10 (V-set and immunoglobulin domain containing 10)
- Ybey (ybeY metallopeptidase)
- Zdhhc3 (zinc finger, DHHC domain containing 3)
- Zfp11 (zinc finger protein 11)
- Zfp345 (zinc finger protein 345)
- Zfp697 (zinc finger protein 697)
- Zfp799 (zinc finger protein 799)
- Zfp830 (zinc finger protein 830)

Weak evidence from HITS-CLIP, PMID 23142080 (3):
Atrn Rnf150 Acvr1c

Weak evidence from HITS-CLIP, PMID 23597149 (1):
Atp5mc3

Weak evidence from HITS-CLIP, PMID 25083871 (26):
Akirin2, Ccdc157, Ctsa, Dlx3, Dtwd2, Entpd5, Irgm2, Msi2, Rchy1, Rnaseh2a, Sec23ip, Sema3e, Sfxn4, Sirpa, Slc1a7, Slc35e1, Slc9d1, T2, Teddm1b, Tmem69, Xpo7, Xrcc2, Zc3hav1l, Zfp113, Zfp322a,
Zfp872
